SynGO synapse annotation of Ppfia2
Organism: Rattus norvegicus
Type: Gene Ontology causal activity model
Rationale: - Postembedding immunogold EM of adult rat cerebral cortex was performed using 254.2 anti-liprin2-antibody. - Fig. 5D EM images show the expression of gold particles associated with synaptic vesicles.. Experimental description: Rat hippocampal neuron cultures were prepared from hippocampi dissected from E18 rat embryos as described (Goslin and Banker, 1991).
Gene products: Ppfia2

Annotated activities:
1. activity of Ppfia2 [cell-based assay, electron microscopy, immunodetection assay: PMID 11931740]
   occurs in: synaptic vesicle (part of cerebral cortex) [PMID 11931740]